Relations of Homo sapiens KIZ in PhosphoSitePlus, through Pathway Commons

KIZ has its phosphorylation controlled by PLK1 [PMID 16980960].